MNXR120417: reaction in the MetaNetX namespace

Reaction: stipitaldehydate + NADP(+) + H2O = stipitalide + H(+) + O2 + NADPH
Mass and charge balanced.
Compounds:
- stipitaldehydate (MNXM165163; metacycM:CPD-18153), C9H5O6, charge -1, SMILES O=C1C=C([O-])C2=C(C=C1O)C(O)OC2=O
- NADP(+) (MNXM5; chebi:58349), C21H25N7O17P3, charge -3, SMILES NC(=O)C1=CC=C[N+]([C@@H]2O[C@H](COP(=O)([O-])OP(=O)([O-])OC[C@H]3O[C@@H](N4C=NC5=C4N=CN=C5N)[C@H](OP(=O)([O-])[O-])[C@@H]3O)[C@@H](O)[C@H]2O)=C1
- H2O (WATER; mnx:WATER), H2O, charge 0, SMILES [H]O[H]
- stipitalide (MNXM165165; metacycM:CPD-18151), C9H5O5, charge -1, SMILES O=C1C=C([O-])C2=C(C=C1O)COC2=O
- H(+) (MNXM1; mnx:PROTON), H, charge 1, SMILES [H+]
- O2 (MNXM735438; chebi:15379), O2, charge 0, SMILES O=O
- NADPH (MNXM738702; chebi:57783), C21H26N7O17P3, charge -4, SMILES NC(=O)C1=CN([C@@H]2O[C@H](COP(=O)([O-])OP(=O)([O-])OC[C@H]3O[C@@H](N4C=NC5=C4N=CN=C5N)[C@H](OP(=O)([O-])[O-])[C@@H]3O)[C@@H](O)[C@H]2O)C=CC1
EC numbers: 1.14.13

The same reaction in each source database:
- MetaCyc RXN-16830: stipitalide + dioxygen + NADPH + H+ => stipitaldehydate + NADP+ + H2O
- ModelSEED rxn45421: NADPH + O2 + H+ + stipitalide = H2O + NADP + stipitaldehydate
